Taf6 (MGI:MGI:109129)
Organism: Mus musculus
Type: Gene Ontology causal activity model

Annotated activities:
- Taf6 has DNA binding [PMID 18722179]
- Taf6 has protein binding; input Ercc1; occurs in liver; occurs in nucleus [PMID 22323595]
- Taf6 has protein binding; input Tbp [PMID 12665565]
Other statements:
- Taf6 (located in nucleus (part of liver)) [PMID 22323595]
- Taf6 (located in nucleus) [PMID 17242199]
- Taf6 (part of transcription factor TFIID complex) [PMID 14580349]